Reaction: Phosphatidyl ethanolamine(plasmodium,C18:1,C18:2) (MNXM1093926) [side 1] = Phosphatidyl ethanolamine(plasmodium,C18:1,C18:2) (MNXM1093926) [side 2]
Mass and charge balanced. Transport between compartments.
Compounds:
- Phosphatidyl ethanolamine(plasmodium,C18:1,C18:2) (MNXM1093926; biggM:pe_pf_18_1_18_2)

The same reaction in each source database:
- BiGG: Phosphatidyl ethanolamine(plasmodium,C18:1,C18:2) [cytosol] = Phosphatidyl ethanolamine(plasmodium,C18:1,C18:2) [endoplasmic reticulum]

Names: PEtransport

Source identifiers: BiGG PEt_18_1_18_2
MetaNetX MNXR160547
